MNXR121831: carnitine monooxygenase

Reaction: trimethylamine (MNXM1094294) + NAD(P) (MNXM137) + (3R)-3-hydroxy-4-oxobutanoate (MNXM148316) + H2O (WATER) = (R)-carnitine (MNXM1105737) + NAD(P)H (MNXM162231) + O2 (MNXM735438)
Not balanced or not checked.
EC numbers: 1.14.13.239 (carnitine monooxygenase)

The same reaction in each source database:
- MetaCyc RXN-5921: L-carnitine + dioxygen + NAD(P)H + H+ => L-malic semialdehyde + trimethylamine + NAD(P)+ + H2O
- ModelSEED rxn43376: O2 + H+ + Carnitine + NADH-P-OR-NOP = H2O + (CH3)3N + NAD-P-OR-NOP + (3R)-3-hydroxy-4-oxobutanoate
